Pathway figure: Modulating NAD + metabolism, from bench to bedside
Paper: Modulating NAD + metabolism, from bench to bedside. Elena Katsyuba, et al. EMBO J. 2017 Sep 15;36(18):2670-2683. PMC5599801, F1
Candidate Homo sapiens genes, from OCR of the figure and alias matching: PARP1, CD38, NAPRT, NRK, NNMT, QPRT, ACMSD

Caption: Intermediates of the amidated and deamidated routes are depicted in yellow and green, respectively. NAD +‐consuming enzymes competing with sirtuins for NAD + availability are depicted in orange. Purple color indicates metabolites not recycled in the NAD +synthesis pathway.
